Sexual differentiation
Organism: Homo sapiens
Source: UniProt keyword, keyword

Members (8):
CBX2, DMRT1, DMRT3, DMRTC2, PBX1, SRD5A1, SRD5A2, SRY